Reaction: S-adenosylmethionine:iodide methyltransferase
KEGG reaction R09523

## Equation
S-Adenosyl-L-methionine + Iodide + H+ <=> S-Adenosyl-L-homocysteine + Methyl iodide

## Compounds
* S-Adenosyl-L-methionine (C00019, C15H22N6O5S)
* S-Adenosyl-L-homocysteine (C00021, C14H20N6O5S)
* H+ (C00080, H)
* Iodide (C00708, I)
* Methyl iodide (C18448, CH3I)

## Substrate-product pairs
* S-Adenosyl-L-methionine / S-Adenosyl-L-homocysteine (RC00003)

## Enzymes
* methyl halide transferase (EC 2.1.1.165)

## Cross-references
* RHEA: 27360
